Enzyme: PRKCA (protein kinase C alpha)
Species: Homo sapiens
Database: iPTMnet

Substrates (phosphorylation sites) (172):
- PA2G4: S363 (HPRD); T366 (HPRD); S363 (SIGNOR); T366 (SIGNOR); PMID 11325528, 20068231
- GFAP (glial fibrillary acidic protein): S13 (HPRD); S17 (HPRD); S38 (HPRD); PMID 2114109, 2155236, 7822264, 9099667
- GRM1: T695 (SIGNOR); PMID 10823959
- OCLN: S340 (HPRD); PMID 11502742
- PRKCA: S657 (SIGNOR); T638 (SIGNOR); T638 (UniProt); PMID 15277524, 18691976
- INSR: S1062 (HPRD); S1064 (HPRD); T1362 (HPRD); S1062 (neXtProt); PMID 7926007, 8463287
- EWSR1: S266 (HPRD); S266 (SIGNOR); PMID 9341188
- FERMT3 (FERM domain containing kindlin 3): S484 (SIGNOR); PMID 25609252
- PPP1R14A: T38 (HPRD); T38 (neXtProt); T38 (SIGNOR); PMID 15003508, 18835557, 32471307
- CD163: S1084 (SIGNOR); PMID 11298324
- RAF1: S499 (HPRD); S497 (neXtProt); S619 (neXtProt); S233 (SIGNOR); S43 (SIGNOR); S497 (SIGNOR); S499 (SIGNOR); S619 (SIGNOR); PMID 8321321, 8288587, 12551925, 7935389
- VIM: S10 (HPRD); S25 (HPRD); S26 (HPRD); S34 (HPRD); S39 (HPRD); S42 (HPRD); S7 (HPRD); S9 (HPRD); PMID 20068231, 2500966, 17287340, 18669648, 19691289, 11895474, 18212344, 18767875, 19007248, 20058876, 19415658, 19664995
- ERBB2: T686 (neXtProt); PMID 18799465
- EZR: T567 (HPRD); T567 (SIGNOR); PMID 10970850, 11387207, 15647376
- HMGN2: S25 (HPRD); S29 (HPRD); S25 (SIGNOR); S29 (SIGNOR); PMID 11438671, 10739259
- ACO1: S711 (SIGNOR); PMID 15636585
- TRPV4 (transient receptor potential cation channel subfamily V member 4): S162 (SIGNOR); S189 (SIGNOR); T175 (SIGNOR); PMID 19661060
- PIP5K1B: S413 (SIGNOR); PMID 23909401
- PTGIR: S328 (HPRD); S328 (SIGNOR); PMID 9722557
- PTPN11: S576 (HPRD); PMID 11781100
- SDC2: S187 (HPRD); S188 (HPRD); PMID 19901323, 9244383
- NFE2L2: S40 (SIGNOR); PMID 12198130
- ATP2B1: T1116 (HPRD); PMID 1827443
- PTPN12: S39 (HPRD); S435 (HPRD); S39 (SIGNOR); S435 (SIGNOR); PMID 7520867, 18669648, 18767875, 19651622, 20068231
- GJB1: S229 (HPRD); S233 (HPRD); PMID 8390988
- ADD3: S693 (HPRD); S661 (HPRD); PMID 11895774, 18452278, 18669648, 19651622, 20068231, 20166139
- CREM: S87 (HPRD); PMID 8404858
- GPM6A: T10 (HPRD); PMID 12359212
- HNRNPA1: S95 (SIGNOR); PMID 7727389
- CLIP1 (CAP-Gly domain containing linker protein 1): S312 (SIGNOR); PMID 20519438
- GMFB: S72 (HPRD); PMID 9030586
- KCNMA1: S1200 (SIGNOR); PMID 19592459
- CTPS1: S462 (SIGNOR); T455 (SIGNOR); PMID 17463002
- ITPKA: T311 (HPRD); PMID 9155020, 9374536
- VTN: S381 (HPRD); PMID 9030777
- CFTR: S686 (HPRD); S790 (HPRD); PMID 1377674
- DNM1: S795 (HPRD); PMID 10766777
- GRIA4: S862 (HPRD); T850 (HPRD); S862 (SIGNOR); PMID 10366608, 12536214
- ITGB2: T758 (SIGNOR); T760 (SIGNOR); PMID 11700305
- ARHGDIA: S34 (RLIMS-P); S96 (RLIMS-P); PMID 22918940, 19581409
- ITGB4: S1360 (SIGNOR); S1494 (SIGNOR); PMID 15121854
- CD5: T434 (HPRD); T436 (HPRD); T434 (SIGNOR); T436 (SIGNOR); PMID 11123317
- HAND1 (heart and neural crest derivatives expressed 1): S109 (HPRD); S98 (HPRD); T107 (HPRD); S109 (SIGNOR); S98 (SIGNOR); T107 (SIGNOR); PMID 14636580
- SNAP25: S187 (HPRD); T138 (HPRD); S187 (SIGNOR); T138 (SIGNOR); PMID 12459461, 18171919
- LMNA: S403 (HPRD); S404 (HPRD); S525 (HPRD); T19 (HPRD); PMID 17924679, 18691976, 19562805, 19651622, 20068231, 20166139, 7925482, 18707149, 19664995, 8477740, 16565220, 16964243 and 6 more
- EDF1: T91 (HPRD); T91 (SIGNOR); PMID 10816571
- PTPN6: S591 (HPRD); S591 (SIGNOR); PMID 15269224
- GRIN2A: S1416 (HPRD); PMID 11104776
- DLX3: S137 (HPRD); S138 (HPRD); S182 (HPRD); T134 (HPRD); PMID 11343707
- PAM: S822 (HPRD); S827 (HPRD); S861 (HPRD); S866 (HPRD); S843 (HPRD); S848 (HPRD); S930 (HPRD); S935 (HPRD); PMID 18669648, 8530412
- ADRA1B: S396 (HPRD); S402 (HPRD); S406 (HPRD); S410 (HPRD); S412 (HPRD); PMID 9353340
- STXBP1: S306 (HPRD); S313 (HPRD); PMID 12519779, 8631738, 12950453
- EGLN2: S132 (SIGNOR); S234 (SIGNOR); PMID 18710826
- PICK1 (protein interacting with PRKCA 1): S77 (RLIMS-P); PMID 22129425
- PLD1: S2 (HPRD); S561 (HPRD); T147 (HPRD); S2 (SIGNOR); S561 (SIGNOR); T147 (SIGNOR); PMID 10441128
- SPP1: S148 (HPRD); PMID 8663267
- NKX3-1: S48 (SIGNOR); PMID 11980664
- DGKD: S66 (HPRD); S70 (HPRD); S22 (HPRD); S26 (HPRD); PMID 15228384
- MBP: S141 (HPRD); S146 (HPRD); S190 (HPRD); S249 (HPRD); S266 (HPRD); S285 (HPRD); S295 (HPRD); S13 (HPRD); S142 (HPRD); S159 (HPRD); S178 (HPRD); S188 (HPRD); S57 (HPRD); S8 (HPRD); S148 (HPRD); S167 (HPRD); S177 (HPRD); S116 (HPRD); S133 (HPRD); S152 (HPRD); S162 (HPRD); S122 (HPRD); S151 (HPRD); PMID 2413024
- HABP4: T354 (HPRD); T375 (HPRD); T354 (SIGNOR); T375 (SIGNOR); PMID 14699138
- AQP1: T157 (SIGNOR); T239 (SIGNOR); PMID 17522053
- TNNT2: T210 (HPRD); T291 (HPRD); T200 (HPRD); T281 (HPRD); T203 (HPRD); T284 (HPRD); T204 (neXtProt); PMID 2584239, 12832403
- GRIN2B: S1303 (HPRD); S1323 (HPRD); PMID 11306676, 12147342, 8940188
- ADAP1: S87 (HPRD); T276 (HPRD); PMID 12893243
- GABRR1: S431 (HPRD); S440 (HPRD); S443 (HPRD); S444 (HPRD); S447 (HPRD); PMID 12175859, 10779366
- VCL: S1101 (HPRD); S1113 (HPRD); S1033 (HPRD); S1045 (HPRD); PMID 11741957
- PLEK: S113 (SIGNOR); S117 (SIGNOR); PMID 7559487, 8615792
- PRKD2: S706 (neXtProt); S710 (neXtProt); S876 (neXtProt); PMID 12058027
- ANXA1: S27 (RLIMS-P); Y21 (RLIMS-P); S27 (SIGNOR); PMID 2457390, 24103589
- CDC42EP4: S18 (RLIMS-P); S80 (RLIMS-P); S18 (SIGNOR); S80 (SIGNOR); PMID 25086031
- PRKG1: T57 (HPRD); T59 (SIGNOR); PMID 12609995
- RALB: S198 (SIGNOR); PMID 20940393
- CSPG4: T2252 (neXtProt); T2252 (SIGNOR); PMID 15504744
- RALBP1: T297 (HPRD); PMID 16087181
- TOP2A: S29 (HPRD); PMID 12569090, 18691976, 19007248, 19691289, 7499337
- NR1H4: S145 (SIGNOR); S164 (SIGNOR); PMID 18755856
- PEBP1: S153 (HPRD); PMID 12551925, 14654844, 20068231, 20166139
- IQGAP1: S1443 (SIGNOR); PMID 15355962, 15695813, 21349850
- SPAG1: S317 (HPRD); PMID 11517287
- ADD2: S713 (SIGNOR); PMID 16116087, 9679146
- PRKCE: S368 (neXtProt); PMID 18237277
- PDE3A: S312 (SIGNOR); S428 (SIGNOR); S438 (SIGNOR); S465 (SIGNOR); S492 (SIGNOR); PMID 19261611
- SNAP23: S161 (HPRD); S23 (HPRD); T24 (HPRD); S108 (HPRD); S161 (SIGNOR); S23 (SIGNOR); T24 (SIGNOR); PMID 12930825, 18578522, 20166139, 20068231, 19651622
- ATF2: S121 (RLIMS-P); PMID 9436983
- HMGN1 (high mobility group nucleosome binding domain 1): S21 (HPRD); S25 (HPRD); S7 (HPRD); S21 (SIGNOR); S25 (SIGNOR); PMID 10739259, 11438671, 20068231, 12773393, 17924679, 20166139
- PEA15: S104 (HPRD); S104 (SIGNOR); PMID 17287340, 19651622, 20068231, 9721757, 15917297
- PFKFB2: T475 (HPRD); PMID 1322130, 18669648
- NCF1: S303 (SIGNOR); S304 (SIGNOR); S315 (SIGNOR); S320 (SIGNOR); S328 (SIGNOR); S359 (SIGNOR); S370 (SIGNOR); S379 (SIGNOR); PMID 12056906
- RHO: S334 (HPRD); T336 (HPRD); PMID 11498053, 11910029, 8617805, 9099669
- GRIA1: S849 (HPRD); S832 (SIGNOR); PMID 8663994
- NFATC1 (nuclear factor of activated T cells 1): S245 (HPRD); S269 (HPRD); S294 (HPRD); S232 (HPRD); S256 (HPRD); S281 (HPRD); S294 (SIGNOR); PMID 9072970, 12351631
- PLD2: S243 (SIGNOR); T252 (SIGNOR); PMID 15979581
- THOC5: S5 (HPRD); S6 (HPRD); S5 (SIGNOR); S6 (SIGNOR); PMID 15221008, 20068231
- KCNE1 (potassium voltage-gated channel subfamily E regulatory subunit 1): S102 (HPRD); PMID 1553557
- NOXO1: T346 (SIGNOR); PMID 23957209
- GSK3A: S21 (HPRD); S21 (SIGNOR); PMID 11035810, 11749387, 11884598, 12054501, 18691976, 19413330
- ARHGDIB: S31 (SIGNOR); PMID 22469974
- EGFR: T678 (SIGNOR); PMID 10816576
- GFPT1: S205 (HPRD); S235 (HPRD); PMID 10806197
- NRGN: S36 (HPRD); PMID 8080473
- NOXA1: S172 (SIGNOR); PMID 20110267
- MYL9: S2 (SIGNOR); S3 (SIGNOR); T10 (SIGNOR); PMID 22136066
- TP53: S371 (HPRD); S378 (HPRD); PMID 9571186, 1454855
- EIF4G1: S1185 (neXtProt); PMID 21576361
- HRH1: S398 (SIGNOR); T478 (SIGNOR); PMID 10101032, 15107581
- CALD1: S643 (SIGNOR); S656 (SIGNOR); S677 (SIGNOR); PMID 8182108
- MYOD1: T115 (HPRD); PMID 1335366
- GABRG2: S366 (HPRD); S406 (HPRD); PMID 1321150
- NPHS1: T1120 (SIGNOR); T1125 (SIGNOR); PMID 21321125
- MARCKS: S101 (HPRD); S118 (HPRD); S159 (HPRD); S163 (HPRD); S167 (HPRD); S170 (HPRD); S27 (HPRD); S46 (HPRD); S81 (HPRD); S159 (SIGNOR); S163 (SIGNOR); PMID 17322306, 18452278, 18510355, 18578522, 18669648, 18707149, 18767875, 19413330, 19651622, 19664994, 19664995, 20068231 and 11 more
- CASR: T888 (HPRD); T888 (SIGNOR); PMID 9694886, 21135065
- PLCB1 (phospholipase C beta 1): S887 (HPRD); PMID 11278470
- LCK: S42 (HPRD); PMID 8506364
- TRPC3: S712 (HPRD); PMID 9853757
- NOS1: S852 (HPRD); PMID 10400690, 10874031, 12630910, 1375933
- BCL2: S24 (HPRD); S70 (neXtProt); S70 (SIGNOR); PMID 9738012
- OPRD1: S344 (HPRD); S344 (SIGNOR); PMID 11085981
- CYTH2: S392 (HPRD); S391 (HPRD); S392 (SIGNOR); PMID 10531036
- KRT18 (keratin 18): S53 (HPRD); PMID 1374067, 17924679, 18669648, 19007248, 20068231, 7523419
- CDKN1A: S153 (SIGNOR); PMID 16055744
- SDC4: S179 (HPRD); PMID 11916978
- RGS7: S434 (HPRD); PMID 12077120
- CHAT: S464 (HPRD); S465 (HPRD); S558 (HPRD); S594 (HPRD); T373 (HPRD); S346 (HPRD); S347 (HPRD); S440 (HPRD); S476 (HPRD); T255 (HPRD); S464 (SIGNOR); S465 (SIGNOR); S558 (SIGNOR); S594 (SIGNOR); T373 (SIGNOR); PMID 15381704, 10861222, 12486117
- RPS6KB2: S473 (SIGNOR); PMID 12529391
- GJA1: S368 (HPRD); S262 (SIGNOR); PMID 10871288, 14702389
- GRIA2: S683 (HPRD); S717 (HPRD); S880 (HPRD); S880 (SIGNOR); PMID 8848293, 10501226, 11007883, 12058067, 12805550
- TRPM4 (transient receptor potential cation channel subfamily M member 4): S1145 (SIGNOR); S1152 (SIGNOR); PMID 15590641
- HES1: S37 (HPRD); S38 (HPRD); PMID 9389649
- MYL12B: S20 (neXtProt); T10 (neXtProt); T19 (neXtProt); PMID 18835557
- GSK3B: S9 (SIGNOR); PMID 19836308
- NOX5: S536 (SIGNOR); S544 (SIGNOR); T540 (SIGNOR); PMID 24505490
- TNNI3: S23 (HPRD); S24 (HPRD); S42 (HPRD); S44 (HPRD); S77 (HPRD); T143 (HPRD); S42 (SIGNOR); S44 (SIGNOR); PMID 11121119, 14596793, 15134451, 11904166, 9346285, 2584239, 15769444
- APLP2: T723 (HPRD); PMID 9109675
- DDX5 (DEAD-box helicase 5): S557 (HPRD); PMID 7525583
- ATP2B2: T1139 (HPRD); PMID 1827443
- CDKN2D: S76 (SIGNOR); T141 (SIGNOR); PMID 22558186
- PSEN1: S346 (SIGNOR); PMID 14576165
- AKT1: S473 (neXtProt); PMID 10874027
- CORO1B: S2 (HPRD); S2 (SIGNOR); PMID 16027158
- RGS19 (regulator of G protein signaling 19): S24 (HPRD); T201 (HPRD); PMID 10760275, 10993892
- CFL1: S23 (SIGNOR); S24 (SIGNOR); PMID 22855535
- SHC1: S139 (HPRD); S29 (HPRD); PMID 12052829, 17924679, 18669648, 19651622
- KCNQ2: S551 (HPRD); S558 (HPRD); S533 (HPRD); S540 (HPRD); S523 (HPRD); S530 (HPRD); S520 (HPRD); S527 (HPRD); PMID 12754513
- ADD1: S726 (SIGNOR); PMID 8810272, 9679146
- IL2RA: S268 (RLIMS-P); S268 (SIGNOR); T271 (SIGNOR); PMID 2941417, 2303462
- PLCB3: S1105 (SIGNOR); PMID 9660757
- F3: S285 (SIGNOR); PMID 23195225
- RORA: S35 (SIGNOR); PMID 20122401
- KIT: S741 (HPRD); S746 (HPRD); S821 (HPRD); S959 (HPRD); S741 (neXtProt); S746 (neXtProt); S741 (SIGNOR); S746 (SIGNOR); PMID 7539802
- ANXA2: S26 (HPRD); S44 (HPRD); S26 (SIGNOR); PMID 18578522, 18669648, 20068231, 20166139, 2946940
- KCNJ13: S201 (SIGNOR); PMID 18976636
- MET: S985 (neXtProt); S985 (SIGNOR); PMID 8294430
- RRAD: S214 (HPRD); S257 (HPRD); S290 (HPRD); S299 (HPRD); PMID 9677319, 7876254
- PLCG1 (phospholipase C gamma 1): S1248 (SIGNOR); PMID 1370476
- HSPB8: S14 (HPRD); T63 (HPRD); S14 (SIGNOR); T63 (SIGNOR); PMID 11342557, 18212344, 22721717
- DGKZ: S282 (HPRD); S266 (HPRD); PMID 9716136
- NOS3: T495 (SIGNOR); PMID 24379783
- PRKD1: S738 (SIGNOR); S742 (SIGNOR); PMID 10197446
- IRS1: S24 (SIGNOR); PMID 16574739
- GRM5: S840 (HPRD); T841 (HPRD); PMID 15894802, 9242710
- SRC: S12 (HPRD); PMID 2996780
- TRPV5: S299 (SIGNOR); S654 (SIGNOR); PMID 17006539
- EIF6: S235 (SIGNOR); PMID 14654845
- TGFBR1: T200 (neXtProt); PMID 23290522
- CBL (Cbl proto-oncogene): S619 (HPRD); S623 (HPRD); S639 (HPRD); S642 (HPRD); S619 (SIGNOR); S623 (SIGNOR); S639 (SIGNOR); S642 (SIGNOR); PMID 11024037
- F11R: T70 (HPRD); T92 (HPRD); S284 (SIGNOR); PMID 7646439, 11027562
- GNAZ: S16 (SIGNOR); S27 (SIGNOR); PMID 9166747
- SLC6A9: S239 (HPRD); S625 (HPRD); T19 (HPRD); T276 (HPRD); T590 (HPRD); PMID 7595479
- GRK2: S29 (HPRD); S29 (SIGNOR); PMID 11042191
- EIF4E: S209 (HPRD); PMID 8662663
- LRP1: S4517 (SIGNOR); S4520 (SIGNOR); S4523 (SIGNOR); T4460 (SIGNOR); PMID 15272003
- HLA-A: S359 (HPRD); PMID 2941417
